Curated chemical-gene interactions, Comparative Toxicogenomics Database
Organism: Homo sapiens

The compound affects the expression of protein:
- BAX, BCL2, TP53 (PMID 16002045)

The compound affects the activity of protein:
- CASP3 (PMID 16002045)

Interactions in context:
- the compound inhibits the reaction [Cadmium Chloride results in increased cleavage of CDH1 protein] (PMID 18791180)
- the compound inhibits the reaction [[Equol results in increased chemical synthesis of Superoxides] which results in increased phosphorylation of NOS3 protein] (PMID 21300668)

Effects on cell and tissue processes:
- the compound inhibits the reaction [7-ketocholesterol results in increased apoptotic process], in Umbilical Veins, Endothelium, Cells, Cultured (PMID 12450566)
- the compound inhibits the reaction [cholest-5-en-3 beta,7 alpha-diol results in increased apoptotic process], in Umbilical Veins, Endothelium, Cells, Cultured (PMID 12450566)

Compound: tetrakis(N-methyl-4-pyridiniumyl)porphine manganese(III) complex (MeSH C050950)
